# Purine regulon

Organism: Streptococcus pneumoniae TIGR4
Source: RegPrecise 3
Regulator type: RNA regulatory element
Size: 2 genes in 1 operons
Method: comparative genomics reconstruction; positions are relative to the first gene's start codon

Regulated operons:
Operon xpt-pbuX
  Element: AAATTGAATATCGTT... at -485 (score 50.8)
  xpt (SP_1847): Xanthine phosphoribosyltransferase (EC 2.4.2.22)
  pbuX (SP_1848): Xanthine/uracil permease

Biological process: Purine metabolism
Effector: Adenine; Guanine
Regulator family: RF00167
Regulog: Purine - Streptococcaceae
